# ACTN4 (actinin alpha 4)

Organism: Homo sapiens
Source: PhosphoSitePlus regulatory sites

Modified sites with a known effect (5):
- Y4 phosphorylation: ____MVDyHAANQSY | function: molecular association, regulation; intracellular localization; protein conformation; phosphorylation | process: apoptosis, induced; cell motility, inhibited; cytoskeletal reorganization; cell growth, altered | protein binding: ACTA1 (disrupted); ACTB (disrupted) | PMID 19920151; 26012634; 31664084
- Y11 phosphorylation: YHAANQSyQYGPSSA | function: molecular association, regulation | process: cell motility, inhibited | protein binding: ACTB (disrupted) | note: slightly decreases binding;  enhances invasion of melanoma cell line;   decreases the susceptibility to m-calpain cleavage | PMID 29274473
- Y13 phosphorylation: AANQSYQyGPSSAGN | function: molecular association, regulation | process: cell motility, inhibited | protein binding: ACTB (disrupted) | note: slightly decreases binding;  enhances invasion of melanoma cell line;   decreases the susceptibility to m-calpain cleavage | PMID 29274473
- Y31 phosphorylation: GGGSMGDyMAQEDDW | function: molecular association, regulation; intracellular localization; protein conformation; phosphorylation | process: apoptosis, induced; cell motility, inhibited; cytoskeletal reorganization; cell growth, altered | protein binding: ACTA1 (disrupted); ACTB (disrupted) | PMID 19920151; 26012634; 31664084
- Y265 phosphorylation: MTYVSSFyHAFSGAQ | domain CH | function: molecular association, regulation; protein processing; intracellular localization; protein conformation | process: apoptosis, induced; cell motility, inhibited; cytoskeletal reorganization | protein binding: ACTB (disrupted); ACTA1 (induced) | PMID 19920151; 23454549; 31664084

Protein type: Cytoskeletal; Motility/polarity/chemotaxis
UniProt: O43707
